Curated chemical-gene interactions, Comparative Toxicogenomics Database
Organism: Mesocricetus auratus

Interactions in context:
- the compound inhibits the reaction [Amiodarone results in increased expression of TGFB1 mRNA] (PMID 12490602)

Effects on cell and tissue processes:
- [9,10-Dimethyl-1,2-benzanthracene affects vitamin E metabolic process] which results in decreased abundance of the compound, in Plasma (PMID 21801490, 33347680, 35243731)
- [9,10-Dimethyl-1,2-benzanthracene affects vitamin E metabolic process] which results in increased abundance of the compound, in Cheek, Mouth Mucosa (PMID 21801490)
- [9,10-Dimethyl-1,2-benzanthracene affects vitamin E metabolic process] which results in increased abundance of the compound, in Cheek (PMID 33347680, 37840363)
- [9,10-Dimethyl-1,2-benzanthracene affects vitamin E metabolic process] which results in increased abundance of the compound, in Mouth Mucosa (PMID 35243731)
- Cisplatin inhibits the reaction [[9,10-Dimethyl-1,2-benzanthracene affects vitamin E metabolic process] which results in decreased abundance of the compound], in Plasma (PMID 35243731)
- Cisplatin inhibits the reaction [[9,10-Dimethyl-1,2-benzanthracene affects vitamin E metabolic process] which results in increased abundance of the compound], in Mouth Mucosa (PMID 35243731)
- geraniol inhibits the reaction [[9,10-Dimethyl-1,2-benzanthracene affects vitamin E metabolic process] which results in decreased abundance of the compound], in Plasma (PMID 21801490)
- geraniol inhibits the reaction [[9,10-Dimethyl-1,2-benzanthracene affects vitamin E metabolic process] which results in increased abundance of the compound], in Cheek, Mouth Mucosa (PMID 21801490)
- gingerol inhibits the reaction [[9,10-Dimethyl-1,2-benzanthracene affects vitamin E metabolic process] which results in decreased abundance of the compound], in Plasma (PMID 33347680)
- gingerol inhibits the reaction [[9,10-Dimethyl-1,2-benzanthracene affects vitamin E metabolic process] which results in increased abundance of the compound], in Cheek (PMID 33347680)
- nerolidol inhibits the reaction [[9,10-Dimethyl-1,2-benzanthracene affects vitamin E metabolic process] which results in decreased abundance of the compound], in Plasma (PMID 35243731)
- nerolidol inhibits the reaction [[9,10-Dimethyl-1,2-benzanthracene affects vitamin E metabolic process] which results in increased abundance of the compound], in Mouth Mucosa (PMID 35243731)
- usnic acid inhibits the reaction [[9,10-Dimethyl-1,2-benzanthracene affects vitamin E metabolic process] which results in decreased abundance of the compound], in Plasma (PMID 37840363)
- usnic acid inhibits the reaction [[9,10-Dimethyl-1,2-benzanthracene affects vitamin E metabolic process] which results in increased abundance of the compound], in Cheek (PMID 37840363)

Compound: Vitamin E (MeSH D014810)
